Possible Homo sapiens genes, matched automatically to the figure's text: ATF6, EIF2A, XBP1, ATF4

Caption: Three proximal sensors IRE1, PERK and ATF6 regulate the UPR through their respective signaling cascades. Under non-stressed conditions, BiP binds to the lumenal domains of IRE1 and PERK to prevent their dimerization. Upon accumulation of unfolded proteins in the ER lumen, IRE1 released from BIP dimerizes to activate its kinase and RNase activities to initiate XBP1 mRNA splicing thereby creating a potent transcriptional activator. Primary targets that require IRE1/XBP1 pathway for induction include genes encoding functions in ERAD. Similarly, ATF6 released from BiP transits to the Golgi compartment where for cleavage by S1P and S2P proteases to yield a cytosolic fragment that migrates to the nucleus to further activate transcription of UPR-responsive genes. Finally, PERK released from BiP dimerizes, autophosphorylates, and phosphorylates eIF2α on Ser 51 leading to general attenuation of translational initiation. Paradoxically, eIF2α phosphorylation induces translation of ATF4 mRNA. The PERK/eIF2α/ATF4 regulatory axis also induces expression of anti-oxidative stress response genes and expression of genes encoding proteins with proapoptotic functions, such as CHOP.
Paper: The Endoplasmic Reticulum and the Unfolded Protein Response. Jyoti D. Malhotra, et al. Semin Cell Dev Biol. ;18(6):716-731. PMC2706143, F2
Pathway figure: The Endoplasmic Reticulum and the Unfolded Protein Response
